# Dehydrogenase/reductase SDR family member 4 (DHRS4, UniProt Q9BTZ2)

Organism: Homo sapiens
EC: 1.1.1.184

## Function
Reduces all-trans-retinal and 9-cis retinal. Can also catalyze the oxidation of all-trans-retinol with NADP as co-factor, but with much lower efficiency. Reduces alkyl phenyl ketones and alpha-dicarbonyl compounds with aromatic rings, such as pyrimidine-4-aldehyde, 3-benzoylpyridine, 4-benzoylpyridine, menadione and 4-hexanoylpyridine. Has no activity towards aliphatic aldehydes and ketones (By similarity).

## Reactions catalysed
11-cis-Retinaldehyde + NADP => Retinal + NADPH
9-cis-Retinol + NADP <=> 9-cis-Retinal + NADPH